Regulog: PhnF - Pseudomonadaceae
Species: Pseudomonadaceae
Database: RegPrecise 3
Biological process: Phosphonate utilization
Regulator family: GntR/Others
Regulator type: Transcription factor
Regulation mode: repressor
Genomes: Pseudomonas aeruginosa PAO1 (10 genes); Pseudomonas syringae pv. tomato str. DC3000 (10 genes); Pseudomonas mendocina ymp (10 genes)
Most common sites: TTGTCTAGACAA

Regulated gene orthologs, most conserved first:
- phnF (Transcriptional regulator for phosphonates utilization, GntR family): 3 of 3 genomes (PA3381, PSPTO2558, Pmen_2887)
- phnG (Methylphosphonate degradation complex, carbon-phosphorus lyase subunit PhnG): 3 of 3 genomes (PA3380, PSPTO2559, Pmen_2886)
- phnH (Methylphosphonate degradation complex, carbon-phosphorus lyase subunit PhnH): 3 of 3 genomes (PA3379, PSPTO2560, Pmen_2885)
- phnI (Methylphosphonate degradation complex, carbon-phosphorus lyase subunit PhnI): 3 of 3 genomes (PA3378, PSPTO2561, Pmen_2884)
- phnJ (Methylphosphonate degradation complex, carbon-phosphorus lyase subunit PhnJ): 3 of 3 genomes (PA3377, PSPTO2562, Pmen_2883)
- phnK (Methylphosphonate degradation complex, carbon-phosphorus lyase subunit PhnK): 3 of 3 genomes (PA3376, PSPTO2563, Pmen_2882)
- phnL (Methylphosphonate degradation complex, carbon-phosphorus lyase subunit PhnL): 3 of 3 genomes (PA3375, PSPTO2564, Pmen_2881)
- pnhM (Alpha-D-ribose-1-methylphosphonate-5-triphosphate hydrolase): 3 of 3 genomes (PA3374, PSPTO2565, Pmen_2880)
- phnN (Ribose 1,5-bisphosphokinase activity (phosphoribosyl diphosphate forming)): 3 of 3 genomes (PA3373, PSPTO2566, Pmen_2879)
- phnP (Phosphoribosyl 1,2-cyclic phosphodiesterase (EC 3.1.4.-)): 3 of 3 genomes (PA3372, PSPTO2567, Pmen_2878)
